Ankrah2021 - Genome scale metabolic model of Drosophila gut microbe Lactobacillus plantarum (BioModels MODEL2002040006): Purine metabolism (IMP biosynthesis)
Organism: Lactiplantibacillus plantarum
4 reactions and 3 genes.

reaction | equation | compartment | EC | gene rule | PMID
PRASCSi: Phosphoribosylaminoimidazolesuccinocarboxamide synthase | 5-amino-1-(5-phospho-D-ribosyl)imidazole-4-carboxylate + L-Aspartate + ATP => (S)-2-[5-Amino-1-(5-phospho-D-ribosyl)imidazole-4-carboxamido]succinate + ADP + H+ + Phosphate | cytoplasm | 6.3.2.6 | LpDm1_0611 | -
ADSL2r: Adenylosuccinate lyase | (S)-2-[5-Amino-1-(5-phospho-D-ribosyl)imidazole-4-carboxamido]succinate <=> 5-Amino-1-(5-Phospho-D-ribosyl)imidazole-4-carboxamide + Fumarate | cytoplasm | 4.3.2.2 | LpDm1_2424 | -
AICART: Phosphoribosylaminoimidazolecarboxamide formyltransferase | 10-Formyltetrahydrofolate + 5-Amino-1-(5-Phospho-D-ribosyl)imidazole-4-carboxamide <=> 5-Formamido-1-(5-phospho-D-ribosyl)imidazole-4-carboxamide + 5,6,7,8-Tetrahydrofolate | cytoplasm | 2.1.2.3 | LpDm1_0618 | -
IMPC: IMP cyclohydrolase | 5-Formamido-1-(5-phospho-D-ribosyl)imidazole-4-carboxamide <=> H2O + IMP | cytoplasm | 3.5.4.10 | LpDm1_0618 | -